TRIM13 (tripartite motif containing 13)
Signalling relations curated in SPIKE. Organism: Homo sapiens.

Interacts with: TRIM28 (Y2H) [PMID 16169070]; ELF3 (IP) [PMID 17353931]; EWSR1 (Y2H) [PMID 16189514]; DGCR6L (Y2H) [PMID 17145710]; RALY (Y2H) [PMID 16169070]; KRTAP4-12 (Y2H) [PMID 16189514]; CCNK (Y2H) [PMID 17145710]